Organism: Xanthomonas campestris pv. campestris (strain B100)

Member: dTDP-glucose 4,6-dehydratase, gene rfbB (xcc-b100_3734), UniProt B0RVL0, EC 4.2.1.46
  dTDP-alpha-D-glucose = dTDP-4-dehydro-6-deoxy-alpha-D-glucose + H2O [RHEA:17221]
  Cofactors: NAD(+)
  Function: Catalyzes the dehydration of dTDP-D-glucose to form dTDP-6-deoxy-D-xylo-4-hexulose via a three-step process involving oxidation, dehydration and reduction.
  Evidence for the pathway: by similarity
Member: Glucose-1-phosphate thymidylyltransferase, gene rmlA (xcc-b100_3733), UniProt B0RVK9, EC 2.7.7.24
  dTTP + alpha-D-glucose 1-phosphate + H(+) = dTDP-alpha-D-glucose + diphosphate [RHEA:15225]
  Cofactors: Mg(2+)
  Function: Catalyzes the formation of dTDP-glucose, from dTTP and glucose 1-phosphate, as well as its pyrophosphorolysis.

Pathway: dTDP-L-rhamnose biosynthesis (carbohydrate biosynthesis) in Xanthomonas campestris pv. campestris (strain B100).
